Curated chemical-gene interactions, Comparative Toxicogenomics Database
Organism: Homo sapiens

The compound affects the localization of protein:
- TFEB (PMID 28366621)

Interactions in context:
- the compound binds to and results in increased activity of ESR1 protein (PMID 25752796)

Effects on cell and tissue processes:
- the compound results in decreased cellular metabolic process, in Hep G2 Cells (PMID 36617552)
- the compound results in decreased cellular metabolic process, in Hepatocytes, Cell Line, Tumor (PMID 36617552)

Compound: Prochlorperazine (MeSH D011346)
